Mitochondrial death signalling pathways
APOPTOSIS IN THE CARDIOVASCULAR SYSTEM. Martin R Bennett. Heart. 2002 May;87(5):480-487. PMC1767116, F3

Schematic of mitochondrial death signalling pathways. Anti-apoptotic members of the Bcl-2 family, such as Bcl-2 and Bcl-X, are located on the mitochondrial outer membrane. Here they act to prevent the release of apoptogenic factors from the inner mitochondrial space. Binding of the pro-apoptotic proteins Bid (after cleavage by caspase 8) or Bad (after dephosphorylation) to Bcl-2 mitigates the protective effect of Bcl-2 and triggers release of cytochrome c and Smac/DIABLO. Cytochrome c, in concert with the adapter protein apaf-1 and caspase 9, activates caspase 3 and the downstream caspase cascade. Smac/DIABLO inhibits IAPs (inhibitor of apoptosis proteins), which in turn inhibit caspase activities, thus propagating apoptosis. Stimuli such as growth factor withdrawal or activation of p53 and Fas activation in type II cells act through this mitochondrial pathway.

Possible Homo sapiens genes, matched automatically to the figure's text: BAD, BID, DIABLO
